A lipid-related gene of Macaca mulatta (LIPID MAPS Proteome Database).

KEGG pathways: Glycerolipid metabolism; Glycerophospholipid metabolism; Metabolic pathways; Triacylglycerol biosynthesis
GO function: O-acyltransferase activity (IEA)
GO process: cellular lipid metabolic process (IEA)
Domains: Glycerol-3-phosphate O-acyltransferase/Dihydroxyacetone phosphate acyltransferase; Phospholipid/glycerol acyltransferase

This is GPAT2, glycerol-3-phosphate acyltransferase 2, mitochondrial (Macaca mulatta).